A KEGG ortholog group

Pathways:
- Legionellosis (map05134)

Name of this ortholog: inhibitor of growth protein SidF
KEGG ortholog K15484
Symbol: sidF
